Recon3D: Galactose metabolism
Organism: Homo sapiens
15 reactions and 21 genes.

1. D-Galactose:NADP+ 1-Oxidoreductase, EC 1.1.1.21
   H+ + NADPH + D-Galactose ⇌ NADP+ + Galactitol  (cytosol)
   Genes: AKR1B1 or AKR1A1 or AKR1A1
   Evidence: PMID 12704219

2. Ketohexokinase (D-Tagatose), EC 2.7.1.3
   ATP + D-Tagatose → H+ + ADP + D-Tagatose 1-Phosphate  (cytosol)
   Genes: KHK or KHK
   Evidence: PMID 2996495, 6284103, 6298387

3. D-Tagatose 1-Phosphate D-Glyceraldehyde-3-Phosphate-Lyase, EC 4.1.2.13
   D-Tagatose 1-Phosphate ⇌ Dihydroxyacetone Phosphate + D-Glyceraldehyde  (cytosol)
   Genes: ALDOB
   Evidence: PMID 2996495, 6284103, 6298387

4. Fructose-Bisphosphate Aldolase, EC 4.1.2.13
   D-Tagatofuranose 6-Phosphate ⇌ Dihydroxyacetone Phosphate + D-Glyceraldehyde  (cytosol)
   Genes: ALDOC or ALDOB or ALDOA

5. B-Galactosidase, Extracellular, EC 3.2.1.23
   H2O + Lactose → D-Glucose + D-Galactose  (extracellular space)
   Genes: LCT or GLB1
   Evidence: PMID 5774109
   Note: Some enzymes in this group hydrolyse a-L-arabinosides; some animal enzymes also hydrolyse b-D-fucosides and b-D-glucosides; cf. EC 3.2.1.108 lactase

6. B-Galactosidase, Lysosomal, EC 3.2.1.18
   H2O + Lactose → D-Galactose + D-Glucose  (lysosome)
   Genes: (CTSA and GLB1 and GALNS and NEU1) or (CTSA and GLB1)
   Evidence: PMID 11550799, 1755850, 1794986, 1953646, 2111707, 3143362, 39554, 7213753, 7575473, 8985184, 9020182, 9054950
   Note: Some enzymes in this group hydrolyse a-L-arabinosides; some animal enzymes also hydrolyse b-D-fucosides and b-D-glucosides; cf. EC 3.2.1.108 lactase

7. Sucrose Hydrolyzing Enxyme, Extracellular, EC 3.2.1.26
   H2O + Sucrose → D-Glucose + D-Fructose  (extracellular space)
   Genes: SI or MGAM
   Evidence: PMID 1560017, 3143729

8. UDPgalactose:D-Glucose 4-Beta-D-Galactosyltransferase, Golgi Apparatus, EC 2.4.1.22
   Uridine-5'-Diphosphate-D-Galactose + D-Glucose → H+ + Uridine Diphosphate + Lactose  (Golgi apparatus)
   Genes: (LALBA and B4GALT1) or B4GALT2 or B4GALT2
   Evidence: PMID 11419947

9. Galactokinase, EC 2.7.1.6
   ATP + D-Galactose → H+ + ADP + (2R,3R,4S,5R,6R)-3,4,5-Trihydroxy-6-(Hydroxymethyl)Oxan-2-Yl Phosphate  (cytosol)
   Genes: GALK1 or GALK2 or GALK2
   Evidence: PMID 4371022
   Note: INVALID ECO TERM: IFH

10. Galactose-1-Phosphate Uridylyltransferase, EC 2.7.7.12
   H+ + Uridine-5'-TrIphosphate + (2R,3R,4S,5R,6R)-3,4,5-Trihydroxy-6-(Hydroxymethyl)Oxan-2-Yl Phosphate ⇌ Uridine-5'-Diphosphate-D-Galactose + Diphosphate  (cytosol)
   Genes: GALT or GALT or GALT
   Evidence: PMID 1427861

11. UDPglucose 4-Epimerase, EC 5.1.3.2
   Uridine-5'-Diphosphate-Glucose ⇌ Uridine-5'-Diphosphate-D-Galactose  (cytosol)
   Genes: GALE or GALE
   Evidence: PMID 11117433
   Note: used yeast system to overexpress gene to determine mutant  kinetic properties

12. UDPglucose-Hexose-1-Phosphate Uridylyltransferase, EC 2.7.7.12
   Uridine-5'-Diphosphate-Glucose + (2R,3R,4S,5R,6R)-3,4,5-Trihydroxy-6-(Hydroxymethyl)Oxan-2-Yl Phosphate ⇌ Uridine-5'-Diphosphate-D-Galactose + D-Glucose 1-Phosphate  (cytosol)
   Genes: GALT or GALT or GALT
   Evidence: PMID 12923184

13. UTP-Glucose-1-Phosphate Uridylyltransferase, EC 2.7.7.9
   H+ + D-Glucose 1-Phosphate + Uridine-5'-TrIphosphate ⇌ Diphosphate + Uridine-5'-Diphosphate-Glucose  (cytosol)
   Genes: UGP2 or UGP2
   Evidence: PMID 9119383

14. Lactose: (Acceptor) 3-Oxidoreductase, EC 1.1.99.13
   NAD+ + Lactose ⇌ H+ + 3-Ketolactose + NADH  (extracellular space)

15. Ketohexokinase, EC 2.7.1.3
   ATP + D-Tagatose → H+ + ADP + D-Tagatofuranose 6-Phosphate  (cytosol)
   Genes: KHK